# 1,8-Dinitropyrene
KEGG compound C14423

[Properties]
  Formula: C16H8N2O4
  Exact mass: 292.0484
  Mol weight: 292.2457

[Cross-references]
  CAS: 42397-65-9
  PubChem: 17395423
  ChEBI: 34069
  NIKKAJI: J35.399J
